Relations of Homo sapiens VDAC1P1 in Comparative Toxicogenomics Database, through Pathway Commons

VDAC1P1 is affected by valproic acid [PMID 19101580].